MNXR172764: prostaglandin-I synthase

Reaction: PGIS + pyridine = Enzyme-ligand complex
Not balanced or not checked.
EC numbers: 5.3.99.4 (prostaglandin-I synthase)

The same reaction in each source database:
- SABIO-RK 14962: Pyridine + PGIS = Enzyme-ligand complex
